PAX3
Organism: Homo sapiens

Complexes listed under this subunit:
1. Pax3-Lef1-Tle4 complex: PAX3, TLE4, LEF1 [Compleat; PMID 15729346]